MNXR204993: reaction in the MetaNetX namespace

Reaction: H(+) (MNXM1) + aldehydo-D-galacturonate (MNXM736226) = beta-D-fructuronic acid (MNXM731183)
Mass and charge balanced.
Compounds:
- H(+) (MNXM1; mnx:PROTON), H, charge 1, SMILES [H+]
- aldehydo-D-galacturonate (MNXM736226; chebi:12952), C6H9O7, charge -1, SMILES O=C[C@H](O)[C@@H](O)[C@@H](O)[C@H](O)C(=O)[O-]
- beta-D-fructuronic acid (MNXM731183; chebi:47949), C6H10O7, charge 0, SMILES O=C(O)[C@H]1O[C@](O)(CO)[C@@H](O)[C@@H]1O

The same reaction in each source database:
- VMH GUI2: D-Galacturonate => D-Tagaturonate
